Curated chemical-gene interactions, Comparative Toxicogenomics Database
Organism: Macaca fascicularis

Interactions in context:
- [the compound analog co-treated with Atropine co-treated with pro-diazepam analog] inhibits the reaction [S-(N,N-diethylaminoethyl) isobutyl methylphosphothiolate results in decreased activity of ACHE protein] (PMID 30218682)
- the compound inhibits the reaction [cyclohexyl methylphosphonofluoridate results in decreased activity of ACHE protein] (PMID 18555982)
- the compound inhibits the reaction [S-(N,N-diethylaminoethyl) isobutyl methylphosphothiolate results in decreased activity of ACHE protein] (PMID 18555982)
- the compound inhibits the reaction [Soman results in decreased activity of ACHE protein] (PMID 18555982)
- [the compound analog co-treated with Atropine co-treated with pro-diazepam analog] inhibits the reaction [S-(N,N-diethylaminoethyl) isobutyl methylphosphothiolate results in decreased activity of BCHE protein] (PMID 30218682)

Compound: asoxime chloride (MeSH C022870)
